A biochemical reaction

Equation
Resorcinol + NADH + H+ + Oxygen <=> Benzene-1,2,4-triol + NAD+ + H2O

Compounds
* H2O (C00001, H2O)
* NAD+ (C00003, C21H28N7O14P2)
* NADH (C00004, C21H29N7O14P2)
* Oxygen (C00007, O2)
* H+ (C00080, H)
* Resorcinol (C01751, C6H6O2)
* Benzene-1,2,4-triol (C02814, C6H6O3)

Substrate-product pairs
* Resorcinol / Benzene-1,2,4-triol (RC00046)

Pathways
* Benzoate degradation (map00362)
* Microbial metabolism in diverse environments (map01120)

This reaction is resorcinol,NADH:oxygen oxidoreductase (4-hydroxylating).
KEGG reaction R11347

Enzymes
* resorcinol 4-hydroxylase (NADH) (EC 1.14.13.220)

Orthologs
* resorcinol 4-hydroxylase (NADH) (tsdB, K20944)

Cross-references
* RHEA: 49687
